Relations of Homo sapiens SCTR in Comparative Toxicogenomics Database, through Pathway Commons
Gene-to-gene relations here were derived automatically, often by joining two papers through a shared chemical. They need not mean that one gene acts on the other.

SCTR is affected by CGP 52608 [PMID 28238834]; N(alpha)-methyl-L-tryptophan [PMID 31054353]; Resveratrol [PMID 23557933]; aflatoxin B1 [PMID 30157460]; all-trans-retinoic acid [PMID 31600526]; benzo[a]pyrene [PMID 27901495]; cadmium atom [PMID 21120746, 35301059, 37325564]; cyclosporin A [PMID 27989131]; nickel atom [PMID 24768652, 25583101]; paracetamol [PMID 29067470, 33387578]; triclosan [PMID 30510588]; valproic acid [PMID 29154799]; zoledronic acid [PMID 24714768].
SCTR is in a complex with RORA.